Relations of Homo sapiens SNORD116-23 in Comparative Toxicogenomics Database, through Pathway Commons

SNORD116-23 is affected by benzo[a]pyrene [PMID 27901495]; potassium chromate [PMID 22714537].